MIR195 (microRNA 195)
Signalling relations curated in SPIKE. Organism: Homo sapiens.

- Downstream: MIR195 inhibits (-) CCND1. Luciferase activity assay [Xu 2009, PMID 19441017]
- Downstream: MIR195 inhibits (-) E2F3. Luciferase activity assay [Xu 2009, PMID 19441017]
- Downstream: MIR195 inhibits (-) CDK6. Luciferase activity assay [Xu 2009, PMID 19441017]
- Downstream: MIR195 inhibits (-) WEE1 by mrna stability [ 0, PMID 19823043] [Wan 2011, PMID 21741842]